Glycolysis in Acinetobacter baumannii (strain AB0057)

Class: Carbohydrate degradation

Sub-pathway: D-glyceraldehyde 3-phosphate and glycerone phosphate from D-glucose
Step 2 of 4: Glucose-6-phosphate isomerase, gene pgi (AB57_0113), UniProt B7IBR9, EC 5.3.1.9
  alpha-D-glucose 6-phosphate = beta-D-fructose 6-phosphate [RHEA:11816]
  Location: Cytoplasm
  Evidence for the pathway: by sequence model

Sub-pathway: D-glyceraldehyde 3-phosphate from glycerone phosphate
Step 1 of 1: Triosephosphate isomerase, gene tpiA (AB57_0411), UniProt B7I3R5, EC 5.3.1.1
  D-glyceraldehyde 3-phosphate = dihydroxyacetone phosphate [RHEA:18585]
  Location: Cytoplasm
  Evidence for the pathway: by sequence model

Sub-pathway: pyruvate from D-glyceraldehyde 3-phosphate
Step 2 of 5: Phosphoglycerate kinase, gene pgk (AB57_1787), UniProt B7I501, EC 2.7.2.3
  (2R)-3-phosphoglycerate + ATP = (2R)-3-phospho-glyceroyl phosphate + ADP [RHEA:14801]
  Location: Cytoplasm
  Evidence for the pathway: by sequence model
Step 4 of 5: Enolase, gene eno (AB57_2230), UniProt B7I918, EC 4.2.1.11
  (2R)-2-phosphoglycerate = phosphoenolpyruvate + H2O [RHEA:10164]
  Cofactors: Mg(2+)
  Location: Cytoplasm. Secreted. Cell surface
  Evidence for the pathway: by sequence model
